Organism: Homo sapiens
Category: Metabolite Pathway / Physiological

## Reactions
1. Transport: L-Cysteine [Extracellular Space] => L-Cysteine [Cytosol]; transporter: Neutral and basic amino acid transport protein rBAT/B(0,+)-type amino acid transporter 1 (SLC3A1, SLC7A9)
2. Transport: Water [Extracellular Space] => Water [Cytosol]; transporter: Aquaporin-1 (AQP1)
3. Transport: Organic Anion [Cytosol] => Organic Anion [Extracellular Space]; transporter: Solute carrier family 22 member 6 (SLC22A6)
4. Transport: Water [Cytosol] => Water [Extracellular Space]; transporter: Aquaporin-1 (AQP1)
5. Transport: Hydrogen Ion [Cytoplasm] + Sodium [Extracellular Space] => Sodium [Cytoplasm] + Hydrogen Ion [Extracellular Space]; transporter: Sodium/hydrogen exchanger 1 (SLC9A1)
6. Transport: Organic Cation [Cytosol] => Organic Cation [Extracellular Space]; transporter: Solute carrier family 22 member 2 (SLC22A2)
7. Transport: Large Neutral Amino Acids [Cytosol] => Large Neutral Amino Acids [Extracellular Space]; transporter: SLC3A2/4F2hc Large neutral amino acids transporter small subunit 1 (SLC7A5, SLC3A2), SLC3A2/4F2hc Large neutral amino acids transporter small subunit 2 (SLC7A8, SLC3A2)
8. Transport: Sodium [Extracellular Space] + L-Amino acid [Extracellular Space] => L-Amino acid [Cytosol] + Sodium [Cytosol]; transporter: Excitatory amino acid transporter 3 (SLC1A1)
9. Transport: L-Amino acid [Cytosol] + Sodium [Cytosol] => Sodium [Extracellular Space] + L-Amino acid [Extracellular Space]; transporter: Sodium-coupled neutral amino acid transporter 4 (SLC38A4), SLC3A2/4F2hc Y+L amino acid transporter 1 (SLC7A7, SLC3A2)
10. Transport: L-Amino acid [Cytosol] + Sodium [Cytosol] => Sodium [Extracellular Space] + L-Amino acid [Extracellular Space]; transporter: SLC3A2/4F2hc Y+L amino acid transporter 2 (SLC3A2, SLC7A6)
11. Transport: Imino acids [Extracellular Space] + Sodium [Extracellular Space] + Chloride ion [Extracellular Space] => Imino acids [Cytosol] + Chloride ion [Cytosol] + Sodium [Cytosol]; transporter: Sodium- and chloride-dependent transporter XTRP3 (SLC6A20)
12. Carbon dioxide + Water => Hydrogen Ion + Hydrogen carbonate; catalysed by Carbonic anhydrase 1 (CA1); EC 4.2.1.1; in Cytosol
13. Transport: Sodium [Cytosol] + Hydrogen carbonate [Cytosol] => Sodium [Extracellular Space] + Hydrogen carbonate [Extracellular Space]; transporter: Electrogenic sodium bicarbonate cotransporter 1 (SLC4A4)

## Proteins
Solute carrier family 22 member 2 (SLC22A2, O15244); Aquaporin-1 (AQP1, P29972); Large neutral amino acids transporter small subunit 2 (SLC7A8, Q9UHI5); Sodium- and chloride-dependent transporter XTRP3 (SLC6A20, Q9NP91); 4F2 cell-surface antigen heavy chain (SLC3A2, P08195); Solute carrier family 22 member 6 (SLC22A6, Q4U2R8); Y+L amino acid transporter 1 (SLC7A7, Q9UM01); Y+L amino acid transporter 2 (SLC7A6, Q92536); Excitatory amino acid transporter 3 (SLC1A1, P43005); Sodium-coupled neutral amino acid transporter 4 (SLC38A4, Q969I6); B(0,+)-type amino acid transporter 1 (SLC7A9, P82251); Sodium/hydrogen exchanger 1 (SLC9A1, P19634); Neutral and basic amino acid transport protein rBAT (SLC3A1, Q07837); Large neutral amino acids transporter small subunit 1 (SLC7A5, Q01650); Carbonic anhydrase 1 (CA1, P00915); Electrogenic sodium bicarbonate cotransporter 1 (SLC4A4, Q9Y6R1)

## Metabolites
Carbon dioxide; Chloride ion; Hydrogen Ion; Hydrogen carbonate; Imino acids; L-Amino acid; L-Cysteine; Large Neutral Amino Acids; Organic Anion; Organic Cation; Sodium; Water

## Summary
The proximal convoluted tubule is part of the nephron between the Bowman's capsule and the loop of Henle. The proximal convoluted tubule functions to reabsorb sodium, water, and other ions. Sodium and bicarbonate (hydrogen carbonate) are transported by a co-transporter that is responsible for the majority of sodium reabsorption. The bicarbonate, along with hydrogen, are exchanged across the basal and apical membranes, respectively, to effectively regulate the pH of the filtrate.  In addition, chloride ions are not normally reabsorbed in large amounts at the proximal tubule compared to other parts of the nephron.  However, the reabsorption of chloride, as well as potassium, increases as the amount of water reabsorption increases due to solvent drag (also known as bulk transport).  This occurrence explains solute movement secondary to water flow.  All the cation and anion transport creates a gradient favourable for ion and water reabsorption, leading to an increase in blood pressure.

## References
PMID 16914967, PMID 457869, PMID 11317217, PMID 23341099, PMID 21123949, PMID 9751058, PMID 10049700, PMID 10072483, PMID 3476959, PMID 3036867, PMID 3480538, PMID 11352561, PMID 15489334, PMID 9932288

Pathway: Kidney Function- Proximal Convoluted Tubule (SMP0121001, PW122268)